Organism: Bacillus cereus ATCC 14579
Source: RegPrecise 3
Regulator type: RNA regulatory element
Size: 2 genes in 2 operons
Method: comparative genomics reconstruction; positions are relative to the first gene's start codon

Regulated operons:
- asnS2. Element: ATGAAAGACGATGAT... at -305 (score 109.8). Genes: asnS2 (BC4559): Asparaginyl-tRNA synthetase (EC 6.1.1.22).
- asnA. Element: AAACGACTATGAAAG... at -328 (score 113.7). Genes: asnA (BC1746): Aspartate--ammonia ligase (EC 6.3.1.1).

Regulon: T-box(Asn) regulon
Biological process: Amino acid metabolism
Effector: Asn-tRNA
Regulator family: RF00230
Regulog: T-box(Asn) - Bacillales
